Organism: Vibrio atlanticus (strain LGP32) (Vibrio splendidus (strain Mel32))

Sub-pathway: S-adenosyl-L-methionine from L-methionine
Step 1 of 1: S-adenosylmethionine synthase, gene metK (VS_2655), UniProt B7VKB3, EC 2.5.1.6
  L-methionine + ATP + H2O = S-adenosyl-L-methionine + phosphate + diphosphate [RHEA:21080]
  Cofactors: Mg(2+), K(+)
  Location: Cytoplasm
  Function: Catalyzes the formation of S-adenosylmethionine (AdoMet) from methionine and ATP. The overall synthetic reaction is composed of two sequential steps, AdoMet formation and the subsequent tripolyphosphate hydrolysis which occurs prior to release of AdoMet from the enzyme.
  Evidence for the pathway: by sequence model

Pathway: S-adenosyl-L-methionine biosynthesis (amino-acid biosynthesis) in Vibrio atlanticus (strain LGP32) (Vibrio splendidus (strain Mel32)).
